Stilbenoid, diarylheptanoid and gingerol biosynthesis (pathway)

ModelSEED model template for fungi. Each reaction is followed by the functional roles that bring it into a model.

3 H+ + 3 Malonyl-CoA + 4-Coumaroyl-CoA <=> 4 CoA + 4 CO2 + Resveratrol (rxn01180; conditional)
3 H+ + 3 Malonyl-CoA + Cinnamoyl-CoA <=> 4 CoA + 4 CO2 + Pinosylvin (rxn01814; conditional)
UDP-glucose + Curcumin <=> UDP + H+ + Curcumin monoglucoside (rxn13967; conditional)
UDP-glucose + Curcumin monoglucoside <=> UDP + H+ + Curcumin diglucoside (rxn14103; conditional)